Trp53inp2 (MGI:MGI:1915978)
Organism: Mus musculus
Type: Gene Ontology causal activity model

Annotated activities:
- Trp53inp2 acts causally upstream of or within negative regulation of protein localization (occurs in myotube; ends in autophagosome) [direct assay: PMID 24713655]
- Trp53inp2 acts causally upstream of or within tissue homeostasis (occurs in skeletal muscle tissue) [mutant phenotype: PMID 24713655]
- Trp53inp2 acts causally upstream of or within macroautophagy (occurs in skeletal muscle tissue) [mutant phenotype: PMID 24713655]
- Trp53inp2 acts causally upstream of or within osteoblast differentiation [mutant phenotype: PMID 21467300]
- Trp53inp2 acts causally upstream of or within ubiquitin-dependent protein catabolic process (occurs in myotube) [direct assay: PMID 24713655]
- Trp53inp2 has ubiquitin binding [direct assay: PMID 24713655]